Pathway: N-acetylneuraminate degradation
Organism: Streptococcus sanguinis (strain SK36)

Class: Amino-sugar metabolism

Sub-pathway: D-fructose 6-phosphate from N-acetylneuraminate
Step 3 of 5: N-acetylmannosamine-6-phosphate 2-epimerase, gene nanE (SSA_0071), UniProt A3CK30, EC 5.1.3.9
  an N-acyl-D-mannosamine 6-phosphate => an N-acyl-D-glucosamine 6-phosphate [RHEA:23932]
  aldehydo-N-acetyl-D-mannosamine 6-phosphate => N-acetyl-D-glucosamine 6-phosphate [RHEA:25257]
  Function: Epimerase involved in the degradation of sialic acid. Converts N-acetylmannosamine-6-phosphate (ManNAc-6-P) to N-acetylglucosamine-6-phosphate (GlcNAc-6-P).
  Evidence for the pathway: by sequence model
Step 5 of 5: Glucosamine-6-phosphate deaminase, gene nagB (SSA_0746), UniProt A3CLX4, EC 3.5.99.6
  alpha-D-glucosamine 6-phosphate + H2O = beta-D-fructose 6-phosphate + NH4(+) [RHEA:12172]
  Evidence for the pathway: by sequence model
